Organism: Citrobacter koseri (strain ATCC BAA-895 / CDC 4225-83 / SGSC4696)

Member: N-acetyl-D-glucosamine kinase, gene nagK (CKO_01932), UniProt A8AHU6, EC 2.7.1.59
  N-acetyl-D-glucosamine + ATP = N-acetyl-D-glucosamine 6-phosphate + ADP + H(+) [RHEA:17417]
  Function: Catalyzes the phosphorylation of N-acetyl-D-glucosamine (GlcNAc) derived from cell-wall degradation, yielding GlcNAc-6-P.
  Evidence for the pathway: by sequence model

Pathway: peptidoglycan recycling (cell wall biogenesis) in Citrobacter koseri (strain ATCC BAA-895 / CDC 4225-83 / SGSC4696).
